Reaction: C70 Medium chain length aliphatic Polyhydroxyalkanoate (MNXM1092052) [side 1] = C70 Medium chain length aliphatic Polyhydroxyalkanoate (MNXM1092052) [side 2]
Mass and charge balanced. Transport between compartments.

The same reaction in each source database:
- BiGG: C70 Medium chain length aliphatic Polyhydroxyalkanoate [model boundary] = C70 Medium chain length aliphatic Polyhydroxyalkanoate [cytosol]

Names: C70aPHA demand

Source identifiers: BiGG DM_C70aPHA_c
MetaNetX MNXR155882
